Organism: Homo sapiens

Steps in order:

Step 1. Phosphorylation reaction
Inputs: MKK6
Outputs: MKK6_p {phosphorylated at 211, phosphorylated at 207}
Location: cytosol
Catalysed by: TAK1_p_act {phosphorylated}
Where:
  MKK6: any of MAP2K6
  MKK6_p: any of MAP2K6
  TAK1_p_act: family of Homo sapiens MAP3K7; Caenorhabditis elegans mom-4
PMID: 11460167, 12217523, 12620219, 14665666
Leads to: step 2

Step 2. Phosphorylation reaction
Inputs: JNK
Outputs: JNK_p {phosphorylated}
Location: cytosol
Catalysed by: MKK6_p {phosphorylated at 211, phosphorylated at 207}, obsolete activation of JUN kinase activity
Where:
  JNK: any of MAPK8, MAPK9, MAPK10
  JNK_p: any of MAPK8, MAPK9, MAPK10
PMID: 11460167, 12620219
Leads to: step 3

Step 3. Translocation
Inputs: JNK_p {phosphorylated} [cytosol]
Outputs: JNK_p {phosphorylated} [nucleus]
Regulated by: nuclear pore complex [nuclear membrane]
PMID: 12620219, 14665666
Leads to: step 4

Step 4. Phosphorylation reaction
Inputs: c-JUN
Outputs: c-JUN_p {phosphorylated at 73, phosphorylated at 63}
Location: nucleus
Catalysed by: JNK_p {phosphorylated}, JUN phosphorylation
Where:
  c-JUN: any of JUN
  c-JUN_p: any of JUN
PMID: 11460167, 12620219, 14665666

Genes (6): JUN, MAP2K6, MAP3K7, MAPK10, MAPK8, MAPK9
Caenorhabditis elegans genes: mom-4

Pathway: JNK cascade ( Toll-like receptor signaling pathway (through JNK cascade) )
INOH (Pathway Commons 12) MI0027730; GO: JNK cascade (GO:0007254)

PMID: 11460167, 12620219